Myo5c (MGI:MGI:2442485)
Organism: Mus musculus
Type: Gene Ontology causal activity model

Annotated activities:
- Myo5c acts causally upstream of or within establishment of secretory granule localization [sequence orthology: GO_REF:0000008]
Other statements:
- Myo5c (located in secretory granule) [sequence orthology: GO_REF:0000008]